Reaction: CDP diacylglycerol(plasmodium,C18:1,C20:4) + L-serine = Phosphatidyl serine(plasmodium,C18:1,C20:4) + CMP
Not balanced or not checked.

The same reaction in each source database:
- BiGG: CMP C9H12N3O8P + H+ + Phosphatidyl serine(plasmodium,C18:1,C20:4) = L-Serine + CDP diacylglycerol(plasmodium,C18:1,C20:4)

Names: Phosphatidyl serine syntase(C18:1,C20:4)

Source identifiers: BiGG PSSA_18_1_20_4
MetaNetX MNXR162391
